Level of organisation: Cellular
Cell type: neuron
Component: process neuropeptide hormone activity (GO:0005184), object Substance P (CHEBI:80308), action increased
Upstream events: Trigeminal nerve activation
Downstream events: Increased Respiratory irritability and Chronic Cough,

Name: SP (Substance P) release, Local increase of SP
Key event 1222, AOP-Wiki

Part of:
- Volatile Organic Chemicals Activate TRPA1 Receptor to Induce Sensory Pulmonary Irritation (AOP 196, as key event)